Pathway: N-acetylneuraminate degradation
Organism: Corynebacterium glutamicum (strain R)

Class: Amino-sugar metabolism

Sub-pathway: D-fructose 6-phosphate from N-acetylneuraminate
Step 3 of 5: N-acetylmannosamine-6-phosphate 2-epimerase, gene nanE (cgR_2553), UniProt A4QH48, EC 5.1.3.9
  an N-acyl-D-mannosamine 6-phosphate => an N-acyl-D-glucosamine 6-phosphate [RHEA:23932]
  aldehydo-N-acetyl-D-mannosamine 6-phosphate => N-acetyl-D-glucosamine 6-phosphate [RHEA:25257]
  Function: Epimerase involved in the degradation of sialic acid. Converts N-acetylmannosamine-6-phosphate (ManNAc-6-P) to N-acetylglucosamine-6-phosphate (GlcNAc-6-P).
  Evidence for the pathway: by sequence model
Step 5 of 5: Glucosamine-6-phosphate deaminase, gene nagB (cgR_2549), UniProt A4QH44, EC 3.5.99.6
  alpha-D-glucosamine 6-phosphate + H2O = beta-D-fructose 6-phosphate + NH4(+) [RHEA:12172]
  Function: Catalyzes the reversible isomerization-deamination of glucosamine 6-phosphate (GlcN6P) to form fructose 6-phosphate (Fru6P) and ammonium ion.
  Evidence for the pathway: by sequence model
